Organism: Francisella tularensis subsp. tularensis (strain FSC 198)

Sub-pathway: (R)-lactate from methylglyoxal
Step 2 of 2: Hydroxyacylglutathione hydrolase, gene gloB (FTF1405c), UniProt Q14GJ6, EC 3.1.2.6
  an S-(2-hydroxyacyl)glutathione + H2O = a 2-hydroxy carboxylate + glutathione + H(+) [RHEA:21864]
  Cofactors: Zn(2+)
  Evidence for the pathway: by sequence model

Pathway: methylglyoxal degradation (secondary metabolite metabolism) in Francisella tularensis subsp. tularensis (strain FSC 198).
